Candidate Homo sapiens genes, from OCR of the figure and alias matching: BAX, MAOB, SNCA

Caption: Molecular mechanisms of mitochondrial damage involved in Parkinson's disease. A Pathways of 6-OHDA-mediated neurodegeneration. 6-OHDA affects the mitochondrial complex I in neurons and promotes ROS production and DNA fragmentation, leading to neuron death. B Pathways of MPTP-mediated neurodegeneration. MPTP is transformed into MPP+ by glial cells and enters the neuron through DAT. MPTP affects the mitochondrial complex I by promoting ROS production and the activation of apoptosis pathways that lead to neurodegeneration. C Pathways of ROT-mediated neurodegeneration. Damage mechanisms including oxidative and nitrosative stress, mitochondrial damage, and ATP depletion, leading to apoptosis. 6-hydroxydopamine (6-OHDA); 1-methyl-4-phenyl-1,2,3,6-tetrahydropyridine (MPTP); 1-methyl-1,4-phenylpyridinium (MPP +); 1-methyl-4-phenyl-2,3-dihydropyridinium (MPDP+); Rotenone (ROT); dopamine transporter (DAT); norepinephrine transporter (NET); reactive oxygen species (ROS); glutathione (GSH); superoxide dismutase (SOD)
Paper: Neurodegeneration models in Parkinson’s disease: cellular and molecular paths to neuron death. Diana D. Álvarez-Luquín, et al. Behav Brain Funct. 2025;21(NA). PMC12125839, F2
Pathway figure: Molecular mechanisms of mitochondrial damage involved in Parkinson's disease
